4-hydroxy-3-(hydroxymethyl)-benzoate (cpd33664) in ModelSEED biochemistry

formula C8H7O4, charge -1, mass 167.141; SMILES O=C([O-])c1ccc(O)c(CO)c1; InChIKey QZCIFUSRAPIQJN-UHFFFAOYSA-M

Synonyms: 4-hydroxy-3-(hydroxymethyl)-benzoic acid

MetaCyc CPD-18293

Formed in:
- NADPH + O2 + H+ + 4-hydroxy-3-methylbenzoate => H2O + NADP + 4-hydroxy-3-(hydroxymethyl)-benzoate (rxn40810, EC 1.14.13.M11)
Consumed in:
- Acceptor + 4-hydroxy-3-(hydroxymethyl)-benzoate <=> Donor-H2 + 3-formyl-4-hydroxybenzoate (rxn46631)